MNXR97839: D lactatepyruvate antiport mitochondrial

Reaction: (R)-lactate [side 1] + pyruvate [side 2] = (R)-lactate [side 2] + pyruvate [side 1]
Mass and charge balanced. Transport between compartments.
Compounds:
- (R)-lactate (MNXM1371362; chebi:16004), C3H5O3, charge -1, SMILES C[C@@H](O)C(=O)[O-]
- pyruvate (MNXM23; chebi:15361), C3H3O3, charge -1, SMILES CC(=O)C(=O)[O-]

The same reaction in each source database:
- BiGG D_LACt2m (D lactatepyruvate antiport mitochondrial): Pyruvate [cytosol] + D-Lactate [mitochondrion] = D-Lactate [cytosol] + Pyruvate [mitochondrion]
- ModelSEED rxn13247 (D-lactate/pyruvate antiport, mitochondrial; D-LACt2m; D-lactate/pyruvate antiport): Pyruvate [outside] + D-Lactate [inside] = Pyruvate [inside] + D-Lactate [outside]
